Kinetic measurements of one enzymatic reaction
Mangifera indica: Hexosyltransferases (EC 2.4.1), CGT (A0A0M4KE44). Source: Probing the Catalytic Promiscuity of a Regio- and Stereospecific C-Glycosyltransferase from Mangifera indica (PMID 26331569).
  - forward direction; tissue leaf; rate law Michaelis-Menten; recombinant; pH 9, 45 °C; Km(Norathyriol) 0.0001592 M, concentration(UDPglucose) 0.0008 M, kcat 0.8 s^-1, kcat/Km(Norathyriol) 5200 M^-1 s^-1, concentration(Norathyriol) 5e-05 to 0.0003 M

Reaction: UDPglucose + Norathyriol <-> UDP + Mangiferin (SABIO-RK)